Glyoxylate cycle in Williopsis jadinii (Torula yeast) (Cyberlindnera jadinii)

Class: Carbohydrate metabolism

Sub-pathway: (S)-malate from isocitrate
Step 1 of 2: Isocitrate lyase, gene ICL1, UniProt Q9HFN2, EC 4.1.3.1, 4.1.3.30
  D-threo-isocitrate = glyoxylate + succinate [RHEA:13245]
  (2S,3R)-3-hydroxybutane-1,2,3-tricarboxylate = pyruvate + succinate [RHEA:16809]
  Cofactors: Mg(2+)
  Location: Glyoxysome
